Relations of Homo sapiens AURKB in Comparative Toxicogenomics Database, through Pathway Commons
Gene-to-gene relations here were derived automatically, often by joining two papers through a shared chemical. They need not mean that one gene acts on the other.

AURKB has its state changed by AQP7 [PMID 11972053, 32406909]; AQP9 [PMID 11972053, 19341753, 32406909]; AS3MT [PMID 28537708, 32406909]; CFL1 [PMID 28499611]; CTSL [PMID 23968587, 32406909]; GSTO1 [PMID 16930657, 32406909]; PNP [PMID 12928150, 19248796, 32406909]; SLCO1B1 [PMID 16479312, 32406909]; STAT5B.
AURKB is affected by (-)-demecolcine [PMID 23649840]; (S)-colchicine [PMID 21472861]; 17beta-estradiol [PMID 16474171, 18310284, 19167446, 19484750, 20106945, 20826375 and 2 more]; 2,3,7,8-tetrachlorodibenzodioxine [PMID 22298810, 22574217, 26377647, 34747641]; 2-(2-amino-3-methoxyphenyl)chromen-4-one [PMID 33818655]; 2-palmitoylglycerol [PMID 37199045]; Bardoxolone methyl [PMID 28790194]; CH-223191 [PMID 28655636]; Copper [PMID 20971185]; Dasatinib [PMID 20579391]; Enterolactone [PMID 19167446]; Gamabufogenin [PMID 31610157]; L-ascorbic acid [PMID 17639512]; LY294002 [PMID 21530604]; N-Nitrosopyrrolidine [PMID 32234424]; N-acetyl-L-cysteine [PMID 28343997]; N-benzyloxycarbonyl-L-leucyl-L-leucyl-L-leucinal [PMID 24976383]; N-methyl-4-phenylpyridinium [PMID 24810058]; N-methyl-N-nitrosourea [PMID 27233451]; Rebamipide [PMID 15993841]; Resveratrol [PMID 19167446]; Silver [PMID 28499611]; Vincristine [PMID 23649840]; Zinc deficiency [PMID 22171008]; acrylamide [PMID 32763439].
AURKB is affected by adefovir pivoxil [PMID 25596134]; aflatoxin B1 [PMID 20106945]; all-trans-retinoic acid [PMID 16249480, 33167477]; antimycin A [PMID 33512557]; arsenite(3-) [PMID 31646340, 32406909]; azathioprine [PMID 22623647]; belinostat [PMID 19606018]; benzo[a]pyrene [PMID 20106945, 27901495, 29126329]; benzo[a]pyrene diol epoxide I [PMID 20018196, 20382639]; berberine [PMID 27311644]; bis(2-chloroethyl) sulfide [PMID 25102026]; bisphenol A [PMID 16474171, 20826375, 22576693, 25181051, 29275510, 30816183 and 4 more]; cadmium atom [PMID 31646340, 33818655]; cadmium dichloride [PMID 25596134]; calcitriol [PMID 21592394]; cannabidiol [PMID 27918106]; chloroacetaldehyde [PMID 25596134]; cidofovir anhydrous [PMID 25596134]; cisplatin [PMID 25596134, 27594783, 30871063]; clodronic acid [PMID 25596134]; cobalt dichloride [PMID 19320972, 19376846]; copper(II) oxide [PMID 22077320]; copper(II) sulfate [PMID 19549813]; coumestrol [PMID 19167446]; curcumin [PMID 26409325].
AURKB is affected by cyclosporin A [PMID 20106945, 21632981, 25562108, 25596134]; diallyl trisulfide [PMID 34995734]; dimethylarsinous acid [PMID 19716834]; doxorubicin [PMID 29803840, 30031762]; fulvestrant [PMID 19016759, 31646340]; genistein [PMID 16474171]; hydrogen peroxide [PMID 12414654, 18951874, 28343997]; ifosfamide [PMID 25596134]; irinotecan [PMID 15956246]; ivermectin [PMID 32959892]; latrunculin B [PMID 28499611]; leflunomide [PMID 28988120]; lucanthone [PMID 21148553]; menadione [PMID 12414654]; methylarsonous acid [PMID 24625837]; methylmercury chloride [PMID 28001369]; niclosamide [PMID 28284560]; nocodazole [PMID 24976383]; ozone [PMID 23033980]; palbociclib [PMID 22869556]; paracetamol [PMID 29067470]; perfluorononanoic acid [PMID 32588087]; perfluorooctanoic acid [PMID 36326898]; phytoestrogen [PMID 18310284]; picoxystrobin [PMID 33512557].
AURKB is affected by polychlorobiphenyl [PMID 16474171]; propanal [PMID 26079696]; pyrimidifen [PMID 33512557]; quercetin [PMID 17639512]; rimonabant [PMID 19479993]; rotenone [PMID 33512557]; silicon dioxide [PMID 23806026]; silver(1+) nitrate [PMID 28499611]; sirolimus [PMID 19016759]; sodium arsenite [PMID 12760830, 20371982, 27106762, 29301061, 29361514, 32844245 and 1 more]; sunitinib [PMID 31533062]; tebufenpyrad [PMID 33512557]; tert-butyl hydroperoxide [PMID 12414654, 29432895]; testosterone [PMID 21592394]; thapsigargin [PMID 22378314]; theophylline [PMID 18951874]; thifluzamide [PMID 33512557]; trichostatin A [PMID 19606018]; troglitazone [PMID 19140230]; tunicamycin [PMID 22378314]; valproic acid [PMID 23179753, 28001369]; zoledronic acid [PMID 25596134].
AURKB is in a complex with G3BP1.